MNXR175893: cytochrome P450 90C1

Reaction: 6-deoxycathasterone + H(+) + O2 + NADPH = NADP(+) + 6-deoxotyphasterol + H2O
Mass and charge balanced.
Compounds:
- 6-deoxycathasterone (MNXM1371645; chebi:20714), C28H50O2, charge 0, SMILES CC(C)[C@H](C)C[C@H](O)[C@@H](C)[C@H]1CC[C@H]2[C@@H]3CC[C@H]4C[C@@H](O)CC[C@]4(C)[C@H]3CC[C@]12C
- H(+) (MNXM1; mnx:PROTON), H, charge 1, SMILES [H+]
- O2 (MNXM735438; chebi:15379), O2, charge 0, SMILES O=O
- NADPH (MNXM738702; chebi:57783), C21H26N7O17P3, charge -4, SMILES NC(=O)C1=CN([C@@H]2O[C@H](COP(=O)([O-])OP(=O)([O-])OC[C@H]3O[C@@H](N4C=NC5=C4N=CN=C5N)[C@H](OP(=O)([O-])[O-])[C@@H]3O)[C@@H](O)[C@H]2O)C=CC1
- NADP(+) (MNXM5; chebi:58349), C21H25N7O17P3, charge -3, SMILES NC(=O)C1=CC=C[N+]([C@@H]2O[C@H](COP(=O)([O-])OP(=O)([O-])OC[C@H]3O[C@@H](N4C=NC5=C4N=CN=C5N)[C@H](OP(=O)([O-])[O-])[C@@H]3O)[C@@H](O)[C@H]2O)=C1
- 6-deoxotyphasterol (MNXM732428; chebi:20717), C28H50O3, charge 0, SMILES CC(C)[C@H](C)[C@@H](O)[C@H](O)[C@@H](C)[C@H]1CC[C@H]2[C@@H]3CC[C@H]4C[C@H](O)CC[C@]4(C)[C@H]3CC[C@]12C
- H2O (WATER; mnx:WATER), H2O, charge 0, SMILES [H]O[H]
EC numbers: 1.14.13.112 (Transferred entry: 1.14.14.147)

The same reaction in each source database:
- ModelSEED rxn21353 (cytochrome P450 90C1; 3-epi-6-deoxocathasterone 2,3-monooxygenase; 3-epi-6-deoxocathasterone 23-monooxygenase; 3-epi-6-deoxocathasterone,NADPH:oxygen oxidoreductase (C-23-hydroxylating); CYP90C1; CYP90D1; RXN-11052.c): NADPH + O2 + H+ + 6-Deoxocathasterone = H2O + NADP + 6-Deoxotyphasterol
- ModelSEED rxn38325 (3-epi-6-deoxocathasterone 2,3-monooxygenase; 3-epi-6-deoxocathasterone 23-monooxygenase; 3-epi-6-deoxocathasterone,NADPH:oxygen oxidoreductase (C-23-hydroxylating); CYP90C1; CYP90D1; RXN-11052.e; cytochrome P450 90C1): NADPH + O2 + H+ + 6-Deoxocathasterone = H2O + NADP + 6-Deoxotyphasterol
